RHEA:87775: L-valine(out) + H(+)(out) = L-valine(in) + H(+)(in)

Left side:
- L-valine [L-valine zwitterion] (outside): CHEBI:57762; formula C5H11NO2, charge 0; SMILES CC(C)[C@H]([NH3+])C(=O)[O-]
- H(+) [hydron] (outside): CHEBI:15378; formula H, charge 1; SMILES [H+]
Right side:
- L-valine [L-valine zwitterion] (inside): CHEBI:57762; formula C5H11NO2, charge 0; SMILES CC(C)[C@H]([NH3+])C(=O)[O-]
- H(+) [hydron] (inside): CHEBI:15378; formula H, charge 1; SMILES [H+]
Status: approved, transport across a membrane, chemically balanced.
Cross-references: MetaCyc RXN-24555

Enzymes curated in Swiss-Prot (6 proteins, 1 organisms):
- Arabidopsis thaliana (Mouse-ear cress): AAP2, Amino acid permease 2 (Q38967; physiological direction left-to-right; experimental; PMID:7608199); AAP3, Amino acid permease 3 (Q39134; physiological direction left-to-right; experimental; PMID:7608199); AAP1, Amino acid permease 1 (Q42400; physiological direction left-to-right; experimental; PMID:7608199); AAP5, Amino acid permease 5 (Q8GUM3; physiological direction left-to-right; experimental; PMID:7608199); AAP4, Amino acid permease 4 (Q9FN04; physiological direction left-to-right; experimental; PMID:7608199); CAT6, Cationic amino acid transporter 6 (Q9LZ20; physiological direction left-to-right; curator inference; PMID:17052324)

Literature: PMID:8567681, PMID:9148914, PMID:12148530
